Relations of Homo sapiens PRR7 in Comparative Toxicogenomics Database, through Pathway Commons
Gene-to-gene relations here were derived automatically, often by joining two papers through a shared chemical. They need not mean that one gene acts on the other.

PRR7 has its expression controlled by INS [PMID 28628672]; PIK3CA [PMID 20453058].
PRR7 is affected by 3-isobutyl-1-methyl-7H-xanthine [PMID 28628672]; N-Nitrosopyrrolidine [PMID 32234424]; O-methyleugenol [PMID 32234424]; Resveratrol [PMID 23557933]; S-(1,2-dichlorovinyl)-L-cysteine [PMID 35811015]; aflatoxin B1 [PMID 22100608]; all-trans-retinoic acid [PMID 23830798]; aristolochic acid A [PMID 33212167]; atrazine [PMID 22378314]; azoxystrobin [PMID 33512557]; benzo[a]pyrene [PMID 20064835, 21632981, 26238291, 27901495, 32234424]; bisphenol A [PMID 28628672]; bortezomib [PMID 20977926]; butan-1-ol [PMID 29432896]; cadmium atom [PMID 24376830]; cyclosporin A [PMID 27989131]; deguelin [PMID 33512557]; dexamethasone [PMID 28628672]; hydrogen peroxide [PMID 20044591]; indometacin [PMID 28628672]; lipopolysaccharide [PMID 35811015]; ozone [PMID 35430440]; picoxystrobin [PMID 33512557]; quercetin [PMID 21632981]; rotenone [PMID 33512557].
PRR7 is affected by urethane [PMID 28818685].